Steroid synthesis pathway with key enzymes essential to abiraterone acetate activity
Clinical Evaluation of Abiraterone in the Treatment of Metastatic Prostate Cancer. Jatinder Goyal, et al. Clin Med Insights Urol. 2013 Jul 10;2013(7):1-14. PMC3904375, F1

Steroid synthesis pathway with key enzymes essential to abiraterone acetate activity. Abiraterone inhibits 17-α hydroxylase and 17,20 lyase resulting in elevation of steroid hormones depicted in orange, and reduction of hormones depicted in green.Abbreviations: AA, Abiraterone acetate; DHEA, dihydroepiandrostenedione; DHT, dihydrotestosterone.
